Organism: Homo sapiens

Regulation collected from pathway and interaction resources:
Binding partners, no direction known: CCNQ [IntAct, Lit-BM-17; PMID 24218572]; HSP90AB1 [HINT, IntAct, Lit-BM-17; PMID 32707033, 22939624]

Intercellular roles and location: intracellular, receptor

Target: CDK10
Identifier: Q15131
Protein name: Cyclin-dependent kinase 10